UBFD1 (Homo sapiens): relations recorded in Comparative Toxicogenomics Database
This database curates links between chemicals and genes. Its gene-to-gene pairs are inferred by rule, often only because both genes are linked to the same chemical, so the cited papers may not show a direct effect.

UBFD1 has its state changed by ABCB1 [PMID 25728017, 28903495]; ALAD [PMID 16341691, 19515364, 20510440, 28903495, 30025905, 30081045]; ALDH2 [PMID 28212632, 28903495]; BACH1 [PMID 28903495, 36096218]; GCLM [PMID 25728017, 28903495]; GSTT1 [PMID 25728017, 28903495]; HECTD4 [PMID 28212632, 28903495]; MT2A [PMID 22005883, 28903495]; MYL2 [PMID 28212632, 28903495]; OGA; SLC11A2 [PMID 25483413, 28903495]; SLC4A7 [PMID 17687451, 28903495]; STIM1 [PMID 24953315, 28903495]; TRPC1 [PMID 24953315, 28903495]; VDR [PMID 19515364, 20692022, 23433214, 28903495].
UBFD1 is affected by (-)-epigallocatechin 3-gallate [PMID 22079256]; 2-methylcholine [PMID 21179406]; CGP 52608 [PMID 28238834]; Copper [PMID 24690739]; acrolein [PMID 32699268]; alpha-pinene [PMID 32699268]; aristolochic acid A [PMID 33212167]; atrazine [PMID 22378314]; benzo[a]pyrene [PMID 27901495]; benzo[a]pyrene diol epoxide I [PMID 20018196]; bisphenol A [PMID 25181051, 33221593, 33670352]; bisphenol F [PMID 34186270]; cadmium atom [PMID 35301059]; cobalt dichloride [PMID 19376846]; copper(II) sulfate [PMID 19549813, 20599845]; diallyl trisulfide [PMID 34995734]; disulfiram [PMID 24690739]; doxorubicin [PMID 29385562]; enzyme inhibitor [PMID 23301498]; formaldehyde [PMID 23649840]; hydrogen peroxide [PMID 18951874]; lead(0) [PMID 28903495]; methyl methanesulfonate [PMID 23649840]; nickel atom [PMID 24768652, 25583101]; ozone [PMID 32699268].
UBFD1 is affected by potassium chromate [PMID 22079256]; theophylline [PMID 18951874]; valproic acid [PMID 17292431, 17963808, 25979313, 29154799]; volatile organic compound [PMID 32699268].
UBFD1 is in a complex with RORA.